vomilenine = perakine
Rhea reaction RHEA:81403

Left side:
- vomilenine: CHEBI:16408; formula C21H22N2O3, charge 0; SMILES C/C=C1/[C@@H](O)N2[C@H]3C[C@@H]1C1[C@@H](OC(C)=O)[C@@]4(C[C@@H]12)C3=Nc1ccccc14
Right side:
- perakine: CHEBI:63168; formula C21H22N2O3, charge 0; SMILES CC(=O)O[C@@H]1C2[C@H]3C[C@H]4C5=Nc6ccccc6[C@]51C[C@@H]2N4[C@@H](C)[C@@H]3C=O
Reaction SMILES (left to right): [H][C@@]12C[C@@]3([H])/C4=N/C5=CC=CC=C5[C@]45C[C@@H](C1[C@H]5OC(C)=O)N3[C@H](O)/C2=C/C>>[H][C@@]12C[C@@H]3C4[C@@H](OC(C)=O)[C@]5(C[C@@H]4N1[C@@H](C)[C@@H]3C=O)C1=CC=CC=C1N=C52
Status: approved, chemically balanced.

Enzymes curated in Swiss-Prot (1 proteins, 1 organisms):
- Rauvolfia serpentina (Serpentine wood) (Ophioxylon serpentinum): VH, Vinorine hydroxylase (A0A218NGS0; physiological direction left-to-right; experimental; PMID:28654178)

Literature: PMID:28654178
